Chlorophyll biosynthesis in Cyanophora paradoxa

Class: Porphyrin-containing compound metabolism

Member: Magnesium-chelatase subunit ChlI, gene chlI, UniProt P48101, EC 6.6.1.1
  protoporphyrin IX + Mg(2+) + ATP + H2O = Mg-protoporphyrin IX + ADP + phosphate + 3 H(+) [RHEA:13961]
  Location: Plastid, cyanelle
  Function: Involved in chlorophyll biosynthesis; introduces a magnesium ion into protoporphyrin IX to yield Mg-protoporphyrin IX.
Member: Glutamyl-tRNA reductase, gene hemA, UniProt P48077, EC 1.2.1.70
  (S)-4-amino-5-oxopentanoate + tRNA(Glu) + NADP(+) = L-glutamyl-tRNA(Glu) + NADPH + H(+) [RHEA:12344]
  Location: Plastid, cyanelle
  Evidence for the pathway: by sequence model
